References for The Putative Cholesterol Transporter (Start1) Family (TC 9.B.64)

Alpy, F. and C. Tomasetto. (2006). MLN64 and MENTHO, two mediators of endosomal cholesterol transport. Biochem Soc Trans 34: 343-345.
Arunkumar, R., A. Gorusupudi, and P.S. Bernstein. (2020). The macular carotenoids: A biochemical overview. Biochim. Biophys. Acta. Mol. Cell Biol. Lipids 1865: 158617.
Asif, K., L. Memeo, S. Palazzolo, Y. Frión-Herrera, S. Parisi, I. Caligiuri, V. Canzonieri, C. Granchi, T. Tuccinardi, and F. Rizzolio. (2021). STARD3: A Prospective Target for Cancer Therapy. Cancers (Basel) 13:.
Balboa, E., J. Castro, M.J. Pinochet, G.I. Cancino, N. Matías, P. José Sáez, A. Martínez, A.R. Álvarez, C. Garcia-Ruiz, J.C. Fernandez-Checa, and S. Zanlungo. (2017). MLN64 induces mitochondrial dysfunction associated with increased mitochondrial cholesterol content. Redox Biol 12: 274-284.
Kennedy, B.E., C.T. Madreiter, N. Vishnu, R. Malli, W.F. Graier, and B. Karten. (2014). Adaptations of energy metabolism associated with increased levels of mitochondrial cholesterol in Niemann-Pick type C1-deficient cells. J. Biol. Chem. 289: 16278-16289.
Liapis, A., F.W. Chen, J.P. Davies, R. Wang, and Y.A. Ioannou. (2012). MLN64 transport to the late endosome is regulated by binding to 14-3-3 via a non-canonical binding site. PLoS One 7: e34424.
Miller, W.L. (2013). Steroid hormone synthesis in mitochondria. Mol. Cell Endocrinol 379: 62-73.
Roth, G.E., M.S. Gierl, L. Vollborn, M. Meise, R. Lintermann, and G. Korge. (2004). The Drosophila gene Start1: a putative cholesterol transporter and key regulator of ecdysteroid synthesis. Proc. Natl. Acad. Sci. USA 101: 1601-1606.
Soccio, R.E. and J.L. Breslow. (2003). StAR-related lipid transfer (START) proteins: mediators of intracellular lipid metabolism. J. Biol. Chem. 278: 22183-22186.